# ITGA6
Organism: Homo sapiens
Protein name: Integrin alpha-6

Ligands in cell-cell communication lists:
1. ADAM9 (Disintegrin and metalloproteinase domain-containing protein 9): listed by CellTalkDB, ConnectomeDB2025, EMBRACE (via LIANA), LIANA consensus, LRdb, NicheNet v1, NicheNet v2, OmniPath ligrecextra, Ramilowski 2015, Raredon 2019, connectomeDB2020, iTALK; plasma membrane ligand; literature supported; stimulation; ADAM; PMID 10825303, 15361064
2. LAMB1 (Laminin subunit beta-1): listed by CellTalkDB, ConnectomeDB2025, EMBRACE (via LIANA), HPMR (via LIANA), LRdb, NicheNet v1, NicheNet v2, OmniPath ligrecextra, Ramilowski 2015, Raredon 2019, connectomeDB2020, iTALK; secreted ligand; literature supported; stimulation; Laminins; PMID 10842354, 10585296, 7699012, 7721947, 34188035, 11733063
3. LAMC2 (Laminin subunit gamma-2): listed by CellTalkDB, ConnectomeDB2025, EMBRACE (via LIANA), LRdb, NicheNet v1, NicheNet v2, OmniPath ligrecextra, Ramilowski 2015, Raredon 2019, connectomeDB2020, iTALK; secreted ligand; literature supported; stimulation; Laminins; PMID 10842354, 16413178, 8143784
4. THBS1 (Thrombospondin-1): listed by CellTalkDB, Cellinker (via LIANA), ConnectomeDB2025, EMBRACE (via LIANA), LIANA consensus, LRdb, NicheNet v2, OmniPath ligrecextra, Ramilowski 2015, connectomeDB2020, iTALK; secreted ligand; literature supported; stimulation; PMID 12909644, 40083708
5. THBS2 (Thrombospondin-2): listed by CellTalkDB, Cellinker (via LIANA), ConnectomeDB2025, EMBRACE (via LIANA), LIANA consensus, LRdb, NicheNet v2, OmniPath ligrecextra, Ramilowski 2015, connectomeDB2020, iTALK; secreted ligand; literature supported; stimulation; PMID 12909644
6. ADAM2 (Disintegrin and metalloproteinase domain-containing protein 2): listed by CellTalkDB, ConnectomeDB2025, LIANA consensus, LRdb, NicheNet v1, NicheNet v2, OmniPath ligrecextra, Ramilowski 2015, connectomeDB2020, iTALK; plasma membrane ligand; inferred from the human pair; literature supported; stimulation; PMID 9889149, 10518536
7. LAMA1 (Laminin subunit alpha-1): listed by CellTalkDB, ConnectomeDB2025, EMBRACE (via LIANA), HPMR (via LIANA), LRdb, NicheNet v1, NicheNet v2, OmniPath ligrecextra, Ramilowski 2015, iTALK; putative; predicted; PMID 32196115, 12123670, 7699012, 7721947, 10842354
8. MDK (Midkine): listed by CellTalkDB, ConnectomeDB2025, EMBRACE (via LIANA), LRdb, NicheNet v2, OmniPath ligrecextra, Ramilowski 2015, connectomeDB2020, iTALK; secreted ligand; putative; PMID 32196115, 15466886
9. COL6A1 (Collagen alpha-1(VI) chain): listed by CellTalkDB, EMBRACE (via LIANA), LIANA consensus, LRdb, NicheNet v2, OmniPath ligrecextra, Ramilowski 2015, iTALK; putative; stimulation; PMID 32196115
10. LAMA2 (Laminin subunit alpha-2): listed by CellTalkDB, EMBRACE (via LIANA), LRdb, NicheNet v1, NicheNet v2, OmniPath ligrecextra, Ramilowski 2015, iTALK; putative; predicted; stimulation; PMID 32196115, 7721947
11. LAMA4 (Laminin subunit alpha-4): listed by CellTalkDB, ConnectomeDB2025, EMBRACE (via LIANA), LRdb, NicheNet v2, OmniPath ligrecextra, Ramilowski 2015, iTALK; putative; stimulation; PMID 32196115, 10585296, 12454288
12. LAMA5 (Laminin subunit alpha-5): listed by CellTalkDB, ConnectomeDB2025, EMBRACE (via LIANA), LRdb, NicheNet v2, OmniPath ligrecextra, Ramilowski 2015, iTALK; putative; stimulation; PMID 32196115, 10194432, 16413178, 10671376, 34188035, 11733063
13. LAMB3 (Laminin subunit beta-3): listed by CellTalkDB, ConnectomeDB2025, EMBRACE (via LIANA), LRdb, NicheNet v2, OmniPath ligrecextra, Ramilowski 2015, iTALK; putative; stimulation; PMID 32196115, 12123670, 16413178, 8143784
14. LAMC1 (Laminin subunit gamma-1): listed by CellTalkDB, ConnectomeDB2025, EMBRACE (via LIANA), LRdb, NicheNet v2, OmniPath ligrecextra, Ramilowski 2015, iTALK; putative; stimulation; PMID 32196115, 10585296, 16413178, 7699012, 7721947, 10671376, 34188035, 11733063
15. LAMC3 (Laminin subunit gamma-3): listed by CellTalkDB, EMBRACE (via LIANA), LRdb, NicheNet v1, NicheNet v2, OmniPath ligrecextra, Ramilowski 2015, iTALK; putative; PMID 32196115
16. FN1 (Fibronectin): listed by CellTalkDB, EMBRACE (via LIANA), LIANA consensus, LRdb, OmniPath ligrecextra, Ramilowski 2015, iTALK; putative; stimulation; PMID 32196115
17. DUSP18 (Dual specificity protein phosphatase 18): listed by HPMR (via LIANA), LRdb, NicheNet v1, NicheNet v2, OmniPath ligrecextra, iTALK; stimulation; PMID 10842354
18. LAMB2 (Laminin subunit beta-2): listed by ConnectomeDB2025, NicheNet v1, NicheNet v2; predicted; PMID 16413178, 7721947
19. IGF1 (Insulin-like growth factor 1): listed by ConnectomeDB2025, NicheNet v2; PMID 22351760
20. IGF2 (Insulin-like growth factor 2): listed by ConnectomeDB2025, NicheNet v2; PMID 28873464
21. LAMA3 (Laminin subunit alpha-3): listed by ConnectomeDB2025, NicheNet v2; PMID 12123670, 16413178
22. ADAM17 (Disintegrin and metalloproteinase domain-containing protein 17): listed by ConnectomeDB2025; inferred from the human pair; PMID 23888051
23. APP (Amyloid-beta precursor protein): listed by NicheNet v1; predicted
24. CCN1 (CCN family member 1): listed by NicheNet v2
25. CCN3 (CCN family member 3): listed by ConnectomeDB2025; PMID 12695522
26. HLA-E (HLA class I histocompatibility antigen, alpha chain E): listed by NicheNet v1; predicted
27. ITGB1 (Integrin beta-1): listed by NicheNet v1; predicted
28. LGALS8 (Galectin-8): listed by ConnectomeDB2025; inferred from the human pair; PMID 10852818
29. MET (Hepatocyte growth factor receptor): listed by Cellinker (via LIANA)
30. NRG1 (Pro-neuregulin-1, membrane-bound isoform): listed by ConnectomeDB2025; PMID 20682778
31. NTN1 (Netrin-1): listed by NicheNet v1; predicted
32. NTN4 (Netrin-4): listed by ConnectomeDB2025; inferred from the human pair; PMID 21799154
33. PLAUR (Urokinase plasminogen activator surface receptor): listed by ConnectomeDB2025; PMID 11053440
34. TGFBI (Transforming growth factor-beta-induced protein ig-h3): listed by NicheNet v2
35. TSPAN1 (Tetraspanin-1): listed by Cellinker (via LIANA)